Pathway figure: The proposed mechanism underlying the TCEE-mediated anti-inflammatory effect in ECs and atherosclerosis
Paper: Endothelial Nitric Oxide Mediates the Anti-Atherosclerotic Action of Torenia concolor Lindley var. Formosama Yamazaki. Li-Ching Cheng, et al. Int J Mol Sci. 2020 Feb;21(4):1532. PMC7073175, F10
Candidate Homo sapiens genes, from OCR of the figure and alias matching: ICAM1, VCAM1, APOE, MICE

Caption: Schematic illustration of the proposed mechanism underlying the TCEE-mediated anti-inflammatory effect in ECs and atherosclerosis. As shown, challenge with TCEE elicits the activation of the Akt/CaMKII/AMPK/eNOS/NO pathway, which in turn promotes pro-angiogenic activity and inhibits the pro-inflammatory response by TNF-α in ECs and retards the atherosclerosis in ApoE−/− mice.
